# cysteine protease ATG4
KEGG ortholog K08342
Symbol: ATG4
EC: 3.4.22.-

Pathways:
* Autophagy - other (map04136)
* Autophagy - yeast (map04138)
* Autophagy - animal (map04140)
* Phagosome (map04145)

Diseases:
* Spermatogenic failure (H01282)

Functional classification:
* KEGG Orthology (KO) > Brite Hierarchies > Protein families: metabolism > Peptidases and inhibitors
* KEGG Orthology (KO) > Brite Hierarchies > Protein families: genetic information processing > Membrane trafficking
* KEGG Orthology (KO) > Brite Hierarchies > Protein families: genetic information processing > Mitochondrial biogenesis
* Peptidases and inhibitors > Cysteine peptidases > Family C54: Aut2 peptidase family
* Membrane trafficking > Autophagy > Autophagosome formation proteins > Atg8 conjugation proteins
* Mitochondrial biogenesis > Mitochondrial quality control factors > Mitophagy factors > Autophagy-related proteins

Genes in model organisms:
* Homo sapiens (human): ATG4A, ATG4B, ATG4C, ATG4D
* Mus musculus (house mouse): Atg4d, Atg4c, Atg4b, Atg4a
* Drosophila melanogaster (fruit fly): Atg4a, Atg4b
* Caenorhabditis elegans (nematode): atg-4.1, atg-4.2
* Saccharomyces cerevisiae (budding yeast): ATG4
* Arabidopsis thaliana (thale cress): AT2G44140, AT3G59950
* Rattus norvegicus (rat): Atg4c, Atg4b, Atg4a, Atg4d
* Danio rerio (zebrafish): atg4db, atg4c, atg4b, atg4a, atg4da
* Schizosaccharomyces pombe (fission yeast): atg4
* Oryza sativa japonica (Japanese rice): APG4A, APG4B

References:
* Marino G et al. Human autophagins, a family of cysteine proteinases potentially implicated in cell degradation by autophagy. J Biol Chem 278:3671-8 (2003) doi:10.1074/jbc.M208247200
